SEMA7A (Homo sapiens): relations recorded in Comparative Toxicogenomics Database
This database curates links between chemicals and genes. Its gene-to-gene pairs are inferred by rule, often only because both genes are linked to the same chemical, so the cited papers may not show a direct effect.

SEMA7A has its expression controlled by INS [PMID 28628672]; TGFB1 [PMID 30165855].
SEMA7A is affected by 17beta-estradiol [PMID 30165855, 31614463]; 2-palmitoylglycerol [PMID 37199045]; 3-isobutyl-1-methyl-7H-xanthine [PMID 28628672]; Arsenic Trioxide [PMID 20458559, 27829220]; BKM120 [PMID 36139627]; Lactic Acid [PMID 30851411]; N(alpha)-methyl-L-tryptophan [PMID 31054353]; aflatoxin B1 [PMID 30157460]; all-trans-retinoic acid [PMID 33167477]; aristolochic acid A [PMID 33212167]; benzo[a]pyrene [PMID 27901495]; benzo[a]pyrene diol epoxide I [PMID 20382639]; bisphenol A [PMID 29275510]; butanal [PMID 26079696]; cisplatin [PMID 27392435]; dexamethasone [PMID 28628672]; diazinon [PMID 22964155]; doxorubicin [PMID 29803840]; formaldehyde [PMID 28937961]; indometacin [PMID 28628672]; leflunomide [PMID 28988120]; methotrexate [PMID 21678067]; nickel sulfate [PMID 22714537]; ozone [PMID 35430440]; potassium chromate [PMID 22714537].
SEMA7A is affected by potassium dichromate [PMID 23718831]; silicon dioxide [PMID 25895662]; sodium arsenite [PMID 34032870]; sotorasib [PMID 36139627]; sulforaphane [PMID 31838189]; sunitinib [PMID 31533062]; trametinib [PMID 36139627]; triclosan [PMID 30510588]; urethane [PMID 28818685]; valproic acid [PMID 29154799].